zomepirac
Homo sapiens, Comparative Toxicogenomics Database, MeSH C020549

Zomepirac results in decreased activity of protein:
- AKR1C1, AKR1C2, AKR1C3 (PMID 19010312)
- ABCC4, SLCO1B1 (PMID 39023798)
- DHRS11 (PMID 30926317)

Zomepirac metabolite results in increased expression of:
- CXCL8, IL1A, IL6 (PMID 29154782)

Zomepirac binds to protein:
- ALB (PMID 6627828)

Interactions in context:
- UGT2B7 protein alternative form results in increased glucuronidation of zomepirac (PMID 8423545)
- UGT2B7 protein results in increased glucuronidation of zomepirac (PMID 8517101)

Effects on cell and tissue processes:
- zomepirac affects glutathione metabolic process, in Hepatocytes, Cell Line, Tumor (PMID 26921665)
- [zomepirac affects glutathione metabolic process] which results in decreased abundance of Glutathione, in Hepatocytes, Cell Line, Tumor (PMID 26921665)
- zomepirac results in decreased positive regulation of ATP biosynthetic process, in Hepatocytes, Cell Line, Tumor (PMID 26921665)
- zomepirac results in increased positive regulation of reactive oxygen species biosynthetic process, in Hepatocytes, Cell Line, Tumor (PMID 26921665)
